Organism: Mus musculus
Source: TRRUST v2
Content: regulatory links found by sentence-based text mining and checked by hand

Targets, direction not stated (1):
- Hoxd3 (homeobox D3): PMID 9441667

Transcription factor: Hoxa3 (homeobox A3)
